Target: BTBD6
Organism: Homo sapiens
Identifier: Q96KE9
Protein name: BTB/POZ domain-containing protein 6

Regulation collected from pathway and interaction resources:
- Binding partners, no direction known: DAXX [HINT, Lit-BM-17; PMID 21573799, 21988832]

Intercellular roles and location: intracellular